Expression patterns of genes in Acute Phase Response Signaling Pathway upon EI24 overexpressing
EI24 Inhibits Cell Proliferation and Drug Resistance of Esophageal Squamous Cell Carcinoma. Lili Duan, et al. Front Oncol. 2020;10:1570. PMC7471874, F8

Expression patterns of genes in Acute Phase Response Signaling Pathway upon EI24 overexpressing. Red indicates upregulation; green indicates downregulation.
